Spicamycin
KEGG compound C15751

Properties:
- Formula: C30H51N7O7
- Exact mass: 621.3850
- Mol weight: 621.77
- Type: PKNRP

Cross-references:
- CAS: 87099-85-2
- PubChem: 47205077
- NIKKAJI: J342.394H
